MNXR101168: Lysophospholipase L2 (2-acylglycerophosphotidate, n-C18:1)

Reaction: (9Z)-octadecenoate (MNXM1364393) + sn-glycerol 3-phosphate (MNXM66) = 2-octadec-11-enoyl-sn-glycerol 3-phosphate (MNXM5480) + H2O (WATER)
Not balanced or not checked.
Compounds:
- (9Z)-octadecenoate (MNXM1364393; chebi:30823), C18H33O2, charge -1, SMILES CCCCCCCC/C=C\CCCCCCCC(=O)[O-]
- sn-glycerol 3-phosphate (MNXM66; chebi:57597), C3H7O6P, charge -2, SMILES O=P([O-])([O-])OC[C@H](O)CO
- 2-octadec-11-enoyl-sn-glycerol 3-phosphate (MNXM5480; biggM:2odec11eg3p)
- H2O (WATER; mnx:WATER), H2O, charge 0, SMILES [H]O[H]

The same reaction in each source database:
- BiGG LPLIPAL2A181 (Lysophospholipase L2 (2-acylglycerophosphotidate, n-C18:1)): Glycerol 3-phosphate + 2 H+ + Octadecenoate (n-C18:1) = 2-octadec-11-enoyl-sn-glycerol 3-phosphate + H2O H2O
